Schematic overview of the pyruvate/isocitrate cycle and OGC, important components of the pathway regulating glucose- and glutamine-stimulated insulin secretion
The Mitochondrial 2-Oxoglutarate Carrier Is Part of a Metabolic Pathway That Mediates Glucose- and Glutamine-stimulated Insulin Secretion. Matthew L. Odegaard, et al. J Biol Chem. 2010 May 28;285(22):16530-16537. PMC2878081, F7

Schematic overview of the pyruvate/isocitrate cycle and OGC, important components of the pathway regulating glucose- and glutamine-stimulated insulin secretion. The enzymes and transporters involved in pyruvate/isocitrate cycling are shown: pyruvate carboxylase (PC), pyruvate dehydrogenase (PDH). Glutamate dehydrogenase (Glud1) is also shown, along with the metabolic entry points for glucose, glutamine, and dimethyl-2-oxoglutarate (dm-2OG).

Candidate Homo sapiens genes, from OCR of the figure and alias matching: CIC, PC, GLUD1
